Relations of Homo sapiens HDAC3 in Comparative Toxicogenomics Database, through Pathway Commons
Gene-to-gene relations here were derived automatically, often by joining two papers through a shared chemical. They need not mean that one gene acts on the other.

HDAC3 changes the state of CALM1 [PMID 20705923]; NOS3 [PMID 20705923].
HDAC3 controls expression of FGF21; IL6 [PMID 20511231].
HDAC3 has its expression controlled by CAPN2 [PMID 34973135]; CEBPB [PMID 34973135]; RELA [PMID 34973135]; TP53 [PMID 23285096].
HDAC3 has its state changed by F2 [PMID 2125206, 34800614]; IL1B [PMID 20511231]; IL6 [PMID 24576911, 34800614]; LEP [PMID 10965932, 34800614]; NCOR2; PIAS1; SLC11A2 [PMID 23764342, 34800614]; SLC30A10 [PMID 22926781, 24576911, 26628504, 28860195, 34800614]; SLC39A14 [PMID 24576911, 28860195, 34800614]; SLC40A1 [PMID 22178646, 34800614]; SUMO3; TF [PMID 8782865, 34800614]; TRPV6 [PMID 21146870, 34800614].
HDAC3 is affected by 15-deoxy-delta(12,14)-prostaglandin J2 [PMID 21957481]; 17beta-estradiol [PMID 22952798, 32030086]; 2,3,7,8-tetrachlorodibenzodioxine [PMID 20511231]; 4-phenylbutyric acid [PMID 34973135]; 8-Br-cAMP [PMID 22079614]; Delta(9)-tetrahydrocannabinol [PMID 16597638]; Glyphosate [PMID 33803994]; Honokiol [PMID 34973135]; Manganese [PMID 34800614]; Resveratrol [PMID 15767336]; Tanshinone I [PMID 15849732]; Trapoxin B [PMID 15930892]; afimoxifene [PMID 19858209]; aflatoxin B1 [PMID 27153756]; all-trans-retinoic acid [PMID 17218384]; benzamide [PMID 19362838]; bisphenol A [PMID 21786754, 27697584, 29275510, 30903817]; butyric acid [PMID 37414240]; cadmium atom [PMID 36321828]; cadmium dichloride [PMID 12160620]; carbamazepine [PMID 15850602]; copper(II) sulfate [PMID 19549813, 19789285]; curcumin [PMID 17927689]; diazinon [PMID 22964155]; disodium selenite [PMID 18676679].
HDAC3 is affected by doxorubicin [PMID 29803840]; endosulfan [PMID 29054638]; genistein [PMID 29899271]; ivermectin [PMID 32959892]; lead(0) [PMID 19921347]; mancozeb [PMID 21251949]; maneb [PMID 21251949]; manganese(II) chloride [PMID 29155171]; melatonin [PMID 34973135]; methoxyacetic acid [PMID 15103026]; methylarsonous acid [PMID 23891734]; methylmercury chloride [PMID 33454822]; metiram [PMID 21251949]; mocetinostat [PMID 26378038]; oxalic acid [PMID 37414240]; ozone [PMID 35430440]; rifampicin [PMID 26883953]; sodium arsenite [PMID 19822182, 22952798, 32844245, 37757915]; sulforaphane [PMID 29899271]; sunitinib [PMID 31533062]; theophylline [PMID 12070353]; trichostatin A [PMID 15103026, 15930892, 18676679, 25699604, 26883953, 28542535 and 1 more]; valproic acid [PMID 15103026, 29154799]; vorinostat [PMID 15930892, 17988634, 18850582, 21548582, 24859201, 25699604].
HDAC3 is in a complex with IL6; NCOR2 [PMID 10809664, 10944117, 11013263, 12628926, 26663086]; NR1I2; TFF1; YY1.